Type: protein
Organism: Homo sapiens

Targets:
1. [this protein] up-regulates Glycolysis (phenotype) (indirect). PMID 31239153
2. [this protein] up-regulates the activity of HIF1A (indirect). PMID 31239153
3. [this protein] up-regulates the quantity of Collagen (protein family) by chemical modification. PMID 40332386
4. [this protein] increases the expression of HMGCR by transcriptional regulation. PMID 36702290
5. [this protein] increases the expression of HMGCS1 by transcriptional regulation. PMID 36702290

Regulator: P4HA1
Identifier: P13674
Protein name: Prolyl 4-hydroxylase subunit alpha-1